Biosynthetic pathway leading to clavulanic acid and the other clavams
Enzymes Catalyzing the Early Steps of Clavulanic Acid Biosynthesis Are Encoded by Two Sets of Paralogous Genes in Streptomyces clavuligerus. Susan E. Jensen, et al. Antimicrob Agents Chemother. 2000 Mar;44(3):720-726. PMC89753, F2

Biosynthetic pathway leading to clavulanic acid and the other clavams. CEAS, N-carboxyethylarginine synthase; BLS, β-lactam synthetase; PAH, proclavaminate amidinohydrolase; CAS, clavaminate synthase; CAD, clavaldehyde dehydrogenase.
